Reaction: Phosphatidic acid (homo sapiens) (MNXM1107824) + N-tridecanoyl-ethanolamine (MNXM905808) = 1-Tridecanoylglycerophosphoethanolamine (C13:0 Pe) (MNXM744821) + H2O (WATER)
Not balanced or not checked.
Compounds:
- Phosphatidic acid (homo sapiens) (MNXM1107824; biggM:pa_hs), C5H5O8P*2, charge -2, SMILES [*]C(=O)OCC(COP(=O)([O-])[O-])OC([*])=O
- N-tridecanoyl-ethanolamine (MNXM905808; slm:000598189), C15H31NO2, charge 0, SMILES CCCCCCCCCCCCC(=O)NCCO
- 1-Tridecanoylglycerophosphoethanolamine (C13:0 Pe) (MNXM744821; biggM:pe13_hs), C18H38NO7P, charge 0, SMILES CCCCCCCCCCCCC(=O)OCC(O)COP(=O)(O)OCCN
- H2O (WATER; mnx:WATER), H2O, charge 0, SMILES [H]O[H]

The same reaction in each source database:
- BiGG: Phosphatidic acid (homo sapiens) + Tridecanoyl Thanolamide (C13:0) = H2O H2O + 1-Tridecanoylglycerophosphoethanolamine (C13:0 Pe)

Names: Formation of C13:0-Ethanolamide

Source identifiers: BiGG TRIDECETH
MetaNetX MNXR163033
